GPC6: pathway-derived functional interactions
Reactome functional interaction network. Organism: Homo sapiens.

- GPC6 acts on [activation] CX3CR1.
- GPC6 is acted on by [activation] HAVCR1, NRP1.
- GPC6 is acted on by [catalysis] B3GALT6, B3GAT1, B3GAT2, B3GAT3, B4GALT7, EXT1, EXT2, FURIN, GLCE, HPSE, HS2ST1, HS3ST1, HS3ST2, HS3ST3A1, HS3ST3B1, HS3ST5, HS3ST6, HS6ST1, HS6ST2, LRP1, LRP2, LRP8, NDST1, NDST2, XYLT1, XYLT2.
- GPC6 is functionally linked, without direction, to [catalysis, inhibition] TMPRSS2.
- GPC6 is functionally linked, without direction, to [same complex, shared input] ACE2, APOA1, APOA2, APOA4, APOB, APOC2, APOC3, APOE, HPSE2.